EC 4.1.1.19: arginine decarboxylase (BRENDA) (part 4 of 6)
Reaction: L-arginine = agmatine + CO2

Sanchez-Lopez, J.; Camanes, G.; Flors, V.; Vicent, C.; Pastor, V.; Vicedo, B.; Cerezo, M.; Garcia-Agustin, P. Underivatized polyamine analysis in plant samples by ion pair LC coupled with electrospray tandem mass spectrometry (2009), Plant Physiol. Biochem., 47, 592-598.
Organisms: Arabidopsis thaliana
Function: malfunction (mutants overexpressing arginine decarboxylase 2 display dwarfism and late flowering)
Names used: ADC2; arginine decarboxylase2

Peremarti, A.; Bassie, L.; Yuan, D.; Pelacho, A.; Christou, P.; Capell, T. Transcriptional regulation of the rice arginine decarboxylase (Adc1) and S-adenosylmethionine decarboxylase (Samdc) genes by methyl jasmonate (2010), Plant Physiol. Biochem., 48, 553-559.
Organisms: Datura stramonium
Protein: adc1 (Q9SCF0)
Natural substrates and products: L-arginine -> agmatine + CO2
Expression: down-regulated (after exposure to 0.2 mM methyl jasmonate for 6 h, the intensity of the Adc mRNA signal fell by approximately 90%, and after 24 h of treatment it returns to near the original level)
Cloning: expressed in Oryza sativa
Names used: ADC

Alcazar, R.; Planas, J.; Saxena, T.; Zarza, X.; Bortolotti, C.; Cuevas, J.; Bitrian, M.; Tiburcio, A.F.; Altabella, T. Putrescine accumulation confers drought tolerance in transgenic Arabidopsis plants over-expressing the homologous arginine decarboxylase 2 gene (2010), Plant Physiol. Biochem., 48, 5547-552.
Organisms: Datura stramonium
Substrates and products: L-arginine -> agmatine + CO2
Function: physiological function (high putrescine accumulation by overexpression of ADC2 results in reduced water loss)
Cloning: expressed in Arabidopsis thaliana ecotype Col-0
Names used: ADC2; arginine decarboxlase 2

Falasca, G.; Franceschetti, M.; Bagni, N.; Altamura, M.M.; Biasi, R. Polyamine biosynthesis and control of the development of functional pollen in kiwifruit (2010), Plant Physiol. Biochem., 48, 565-573.
Organisms: Actinidia deliciosa
Substrates and products: L-arginine -> agmatine + CO2
Cofactors: pyridoxal 5'-phosphate
Expression: up-regulated (ADC is active early during pollen hydration and germination in vitro, ADC activity is activated during pollen germination)
Source tissue: microspore; pollen
Names used: ADC

Peremarti, A.; Bassie, L.; Zhu, C.; Christou, P.; Capell, T. Molecular characterization of the arginine decarboxylase gene family in rice (2010), Transgenic Res., 19, 785-797.
Organisms: Oryza sativa
Protein: ADC1 (Q9SNN0)
Natural substrates and products: L-arginine -> agmatine + CO2
Cofactors: pyridoxal 5'-phosphate
Source tissue: leaf (Adc1 is expressed in leaf, root and stem); root (Adc1 is expressed in leaf, root and stem); stem (Adc2 expression is restricted to stem tissue, Adc1 is expressed in leaf, root and stem)
Molecular weight: 68000 Da (ADC2, predicted from amino acid sequence); 74000 Da (ADC1, predicted from amino acid sequence)
Names used: ADC

Forouhar, F.; Lew, S.; Seetharaman, J.; Xiao, R.; Acton, T.B.; Montelione, G.T.; Tong, L. Structures of bacterial biosynthetic arginine decarboxylases (2010), Acta Crystallogr. Sect. F, 66, 1562-1566.
Organisms: Campylobacter jejuni, Campylobacter jejuni NCTC 11168, Escherichia coli
Protein: speA (Q0PAC6) [Campylobacter jejuni, Campylobacter jejuni NCTC 11168]; speA (P21170) [Escherichia coli]
Substrates and products: L-arginine -> agmatine + CO2 [Escherichia coli, Campylobacter jejuni, Campylobacter jejuni NCTC 11168]
Cofactors: pyridoxal 5'-phosphate [Escherichia coli, Campylobacter jejuni]
Subunits: tetramer (x-ray crystallography) [Escherichia coli, Campylobacter jejuni]
Crystal structure: in complex with a sulfate ion, microbatch method, using 100 mM HEPES pH 8.5 and 1.6 M ammonium sulfate [Escherichia coli]; in complex with pyridoxal 5'-phosphate, microbatch method, using 100 mM bis-Tris propane pH 7.0 and 1.88 M sodium sulfate [Campylobacter jejuni]
Cloning: expressed in Escherichia coli BL21(DE3) cells [Escherichia coli, Campylobacter jejuni]
Purification: HisTrap column chromatography and Superdex 75 gel filtration [Escherichia coli, Campylobacter jejuni]
Names used: ADC [Escherichia coli, Campylobacter jejuni]; SpeA [Escherichia coli, Campylobacter jejuni]

Deng, X.; Lee, J.; Michael, A.J.; Tomchick, D.R.; Goldsmith, E.J.; Phillips, M.A. Evolution of substrate specificity within a diverse family of beta/alpha-barrel-fold basic amino acid decarboxylases: X-ray structure determination of enzymes with specificity for L-arginine and carboxynorspermidine (2010), J. Biol. Chem., 285, 25708-25719.
Organisms: Vibrio vulnificus
Protein: speA (Q7MK24)
Substrates and products: L-arginine -> agmatine + CO2
Cofactors: pyridoxal 5'-phosphate
Subunits: tetramer (x-ray crystallography)
Crystal structure: in complex with L-Arg, sitting drop vapor diffusion method, using 0.1 M HEPES, pH 7.0, 0.2 M MgCl2, 12% (w/v) PEG-4000
Cloning: expressed in Escherichia coli BL21(DE3) cells
Purification: Ni2+-affinity column chromatography and gel filtration
Names used: ADC; Biosynthetic arginine decarboxylase

Burrell, M.; Hanfrey, C.C.; Murray, E.J.; Stanley-Wall, N.R.; Michael, A.J. Evolution and multiplicity of arginine decarboxylases in polyamine biosynthesis and essential role in Bacillus subtilis biofilm formation (2010), J. Biol. Chem., 285, 39224-39238.
Organisms: Bacillus subtilis, Bacillus subtilis 168, Chloroflexus aurantiacus, Chloroflexus aurantiacus J-10-fl, Clostridioides difficile, Clostridioides difficile 630, Gramella forsetii, Gramella forsetii KT0803
Substrates and products: L-arginine -> agmatine + CO2 [Bacillus subtilis, Clostridioides difficile, Chloroflexus aurantiacus, Gramella forsetii, Bacillus subtilis 168, Chloroflexus aurantiacus J-10-fl, Clostridioides difficile 630, Gramella forsetii KT0803]; L-lysine -> 1,5-diaminopentane + CO2 (activity is 1.9% of that with L-arginine) [Chloroflexus aurantiacus, Chloroflexus aurantiacus J-10-fl]; L-ornithine -> 1,4-diaminobutane + CO2 (very low activity) [Bacillus subtilis, Bacillus subtilis 168]; L-ornithine -> 1,4-diaminobutane + CO2 (activity is 1.4% of that with L-arginine) [Chloroflexus aurantiacus, Chloroflexus aurantiacus J-10-fl]; meso-diaminopimelate -> ? (activity is less than 2% of that with L-arginine) [Chloroflexus aurantiacus, Chloroflexus aurantiacus J-10-fl]
Cofactors: pyridoxal 5'-phosphate [Bacillus subtilis, Clostridioides difficile, Chloroflexus aurantiacus, Gramella forsetii]
KM: 0.59 mM for L-arginine (at pH 6.5, 70°C) [Chloroflexus aurantiacus]; 0.63 mM for L-arginine (at pH 7.5, 37°C) [Bacillus subtilis]; 0.73 mM for L-arginine (at pH 7.5, 60°C) [Clostridioides difficile]; 1.1 mM for L-arginine (at pH 7.5, 70°C) [Bacillus subtilis]; 2.2 mM for L-arginine (at pH 8.5, 30°C) [Gramella forsetii]; 7.5 mM for L-ornithine (at pH 7.5, 70°C) [Bacillus subtilis]
kcat: 0.025 s-1 for L-arginine (at pH 7.5, 60°C) [Clostridioides difficile]; 0.04 s-1 for L-ornithine (at pH 7.5, 70°C) [Bacillus subtilis]; 0.21 s-1 for L-arginine (at pH 7.5, 37°C) [Bacillus subtilis]; 0.48 s-1 for L-arginine (at pH 8.5, 30°C) [Gramella forsetii]; 1.4 s-1 for L-arginine (at pH 7.5, 70°C) [Bacillus subtilis]; 11 s-1 for L-arginine (at pH 6.5, 70°C) [Chloroflexus aurantiacus]
kcat/KM: 0.0056 mM-1 s-1 for L-ornithine (at pH 7.5, 70°C) [Bacillus subtilis]; 0.035 mM-1 s-1 for L-arginine (at pH 7.5, 60°C) [Clostridioides difficile]; 0.22 mM-1 s-1 for L-arginine (at pH 8.5, 30°C) [Gramella forsetii]; 0.34 mM-1 s-1 for L-arginine (at pH 7.5, 37°C) [Bacillus subtilis]; 1.3 mM-1 s-1 for L-arginine (at pH 7.5, 70°C) [Bacillus subtilis]; 18 mM-1 s-1 for L-arginine (at pH 6.5, 70°C) [Chloroflexus aurantiacus]
Specific activity: 0.39 µmol/min/mg (at pH 7.5, 37°C) [Gramella forsetii]; 1.5 µmol/min/mg (at pH 7.5, 37°C) [Chloroflexus aurantiacus]
Function: physiological function (the Bacillus subtilis biosynthetic aspartate aminotransferase fold arginine decarboxylase is essential for biofilm formation) [Bacillus subtilis]
pH optimum: 6.5 [Chloroflexus aurantiacus]; 7.7 [Bacillus subtilis]; 8.5 [Gramella forsetii]
Temperature optimum: 30 °C [Gramella forsetii]; 75 °C (optimum temperature at above 75°C) [Bacillus subtilis]; 80 °C (ADC is most active at temperatures above 80°C) [Chloroflexus aurantiacus]
Thermal stability: 70-80 °C (at 70°C, full enzyme activity is retained, even after 30 min of incubation. Enzyme activity is almost completely abolished within 5 min by incubating the enzyme at 80°C) [Chloroflexus aurantiacus]
Cloning: expressed in Escherichia coli BL21(DE3) cells [Bacillus subtilis, Clostridioides difficile, Chloroflexus aurantiacus, Gramella forsetii]
Purification: HiTrap Chelating HP column chromatography [Bacillus subtilis, Clostridioides difficile, Chloroflexus aurantiacus, Gramella forsetii]
Names used: ADC [Bacillus subtilis, Clostridioides difficile, Chloroflexus aurantiacus, Gramella forsetii]

Moon, S.U.; Kwon, K.H.; Kim, J.H.; Bokara, K.K.; Park, K.A.; Lee, W.T.; Lee, J.E. Recombinant hexahistidine arginine decarboxylase (hisADC) induced endogenous agmatine synthesis during stress (2010), Mol. Cell. Biochem., 345, 53-60.
Organisms: Homo sapiens
Protein: AZIN2 (Q96A70)
Substrates and products: L-arginine -> agmatine + CO2
Cofactors: pyridoxal 5'-phosphate
Function: physiological function (higher level of hexahistidine tagged human ADC transgene expression completely trigger the endogenous agmatine synthesis during H2O2 injury thus protecting NIH3T3 cells against cytotoxicity)
Cloning: the hexahistidine tagged human ADC gene is delivered into mouse fibroblast cell line (NIH3T3) using retroviral vector and transfected into the PT-67 cell line
Names used: ADC

Fortes, A.M.; Costa, J.; Santos, F.; Segui-Simarro, J.M.; Palme, K.; Altabella, T.; Tiburcio, A.F.; Pais, M.S. Arginine decarboxylase expression, polyamines biosynthesis and reactive oxygen species during organogenic nodule formation in hop (2011), Plant Signal. Behav., 6, 258-269.
Organisms: Humulus lupulus
Protein: variant Nugget
Substrates and products: L-arginine -> agmatine + CO2
Expression: up-regulated (ADC protein and transcript are increasingly expressed at early stages of hop internode culture (12 h). Protein and transcript continue accumulating until organogenic nodule formation after 28 days, decreasing thereafter)
Localisation: cytoplasm; nucleus; plastid; vacuole
Source tissue: internode; meristem
Subunits: x * 24000, two bands with a molecular mass of approximately 24000 Da and 54000 D corresponding to ADC protein are detected by SDS-PAGE; x * 54000, two bands with a molecular mass of approximately 24000 Da and 54000 D corresponding to ADC protein are detected by SDS-PAGE
Molecular weight: 24000 Da (x * 24000, two bands with a molecular mass of approximately 24000 Da and 54000 D corresponding to ADC protein are detected by SDS-PAGE); 54000 Da (x * 54000, two bands with a molecular mass of approximately 24000 Da and 54000 D corresponding to ADC protein are detected by SDS-PAGE)
Names used: ADC

Viala, J.P.; Meresse, S.; Pocachard, B.; Guilhon, A.A.; Aussel, L.; Barras, F. Sensing and adaptation to low pH mediated by inducible amino acid decarboxylases in Salmonella (2011), PLoS ONE, 6, e22397.
Organisms: Salmonella enterica
Protein: serovar typhimurium
Cofactors: pyridoxal 5'-phosphate
Function: malfunction (an adiA deletion strain does not show any survival at pH 2.3. Lack of AdiA does not impair systemic infection); physiological function (AdiA promotes survival of Salmonella at pH 2.3)
Names used: AdiA

Fukuda, W.; Morimoto, N.; Imanaka, T.; Fujiwara, S. Agmatine is essential for the cell growth of Thermococcus kodakaraensis (2008), FEMS Microbiol. Lett., 287, 113-120.
Organisms: Thermococcus kodakarensis
Protein: pdaD (Q5JFI4)
Natural substrates and products: L-arginine -> agmatine + CO2 (first step of polyamine biosynthesis)
Substrates and products: L-arginine -> agmatine + CO2 (no activity with ornithine and lysine)
Cofactors: pyruvoyl-dependent decarboxylase, synthesised as zymogen. The pyruvoyl cofactor results from the self-modification of an internal serine (Ser44) residue of the proenzyme, the pyruvoyl group functions through the formation of a Schiff base with the substrate to promote decarboxylation
Specific activity: 0.28 µmol/min/mg (pH 6.0, 70-90°C)
Function: physiological function (a gene disruptant lacking arginine decarboxylase is constructed, showing that it grows only in the medium in the presence of agmatine but not in the absence of agmatine. The results indicates that agmatine is essential for the cell growth of Thermococcus kodakaraensis)
Post-translational modification: proteolytic modification (synthesized as an inactive proenzyme); pyruvoyl group formation (the enzyme is synthesized as an inactive proenzyme. Formation of the active enzyme involves a self-maturation process in which the active site pyruvoyl group is generated from an internal serine residue (Ser44) via an autocatalytic post-translational modification. Two non-identical subunits are generated from the proenzyme in this reaction, and the pyruvate is formed at the N-terminus of the alpha chain, which is derived from the carboxyl end of the proenzyme)
Subunits: hexamer (6 * 12600 + 6 * 4500, (alphabeta)6 complex, denaturant gel electrophoresis)
Molecular weight: 12600 Da (6 * 12600 + 6 * 4500, (alphabeta)6 complex, denaturant gel electrophoresis); 99400 Da (gel filtration)
pH optimum: 6 (assay at)
Temperature optimum: 70-90 °C (assay at); 100 °C
Cloning: expressed in Escherichia coli
Purification: recombinant enzyme
Names used: pyruvoyl-dependent arginine decarboxylase; Tk-PdaD; TK0149

Giles, T.N.; Graham, D.E. Crenarchaeal arginine decarboxylase evolved from an S-adenosylmethionine decarboxylase enzyme (2008), J. Biol. Chem., 283, 25829-25838.
Organisms: Saccharolobus solfataricus, Saccharolobus solfataricus P2
Protein: SSO0536 (Q9UWU1) [Saccharolobus solfataricus, Saccharolobus solfataricus P2]
Natural substrates and products: L-arginine -> agmatine + CO2 [Saccharolobus solfataricus, Saccharolobus solfataricus P2]
Substrates and products: L-arginine -> agmatine + CO2 (the crenarchaeal arginine decarboxylase has no S-adenosylmethionine decarboxylase activity) [Saccharolobus solfataricus, Saccharolobus solfataricus P2]; L-canavanine -> N-(3-aminopropoxy)guanidine + CO2 (decarboxylation at 40% of the activity compared with L-arginine) [Saccharolobus solfataricus, Saccharolobus solfataricus P2]
Cofactors: Pyruvoyl group (pyruvoyl-dependent decarboxylase, synthesised as zymogen. The pyruvoyl cofactor results from the self-modification of an internal serine (Ser82) residue of the proenzyme, the pyruvoyl group functions through the formation of a Schiff base with the substrate to promote decarboxylation) [Saccharolobus solfataricus]
Metals and ions: no stimulation by KCl [Saccharolobus solfataricus]
Inhibitors (-): difluoromethyl-L-arginine (1 mM, 80 °C, 15 min, 64% loss of activity, irreversible inhibition) [Saccharolobus solfataricus]; difluoromethyl-L-ornithine (1 mM, reduces activity by 20%) [Saccharolobus solfataricus]; L-argininamide (1 mM, almost completely abolished arginine decarboxylase activity) [Saccharolobus solfataricus]; L-arginine methyl ester (1 mM, 70% loss of activity) [Saccharolobus solfataricus]; L-canavanine (1 mM, 46% inhibition) [Saccharolobus solfataricus]; L-histidine (1 mM, 20-30% inhibition) [Saccharolobus solfataricus]; L-homoarginine (1 mM, 20-30% inhibition) [Saccharolobus solfataricus]; 1 mM phenylhydrazine does not inactivate the enzyme. No inhibition with D-arginine, L-citrulline, L-lysine, Nalpha-methyl-L-arginine, L-methionine, Nalpha-nitro-L-arginine methyl ester, or L-ornithine [Saccharolobus solfataricus]; Nalpha-acetyl-L-arginine (1 mM, 20-30% inhibition) [Saccharolobus solfataricus]; O-(4-nitrobenzyl)hydroxylamine (1 mM, 50% inhibition, pyruvoyl group modification) [Saccharolobus solfataricus]; O-Methylhydroxylamine (1 mM, 50% inhibition, pyruvoyl group modification) [Saccharolobus solfataricus]
KM: 0.2 mM for L-arginine (pH 6.5, 70°C) [Saccharolobus solfataricus]
kcat: 2.6 s-1 for L-arginine (pH 6.5, 70°C) [Saccharolobus solfataricus]
kcat/KM: 13 mM-1 s-1 for L-arginine (pH 6.5, 70°C) [Saccharolobus solfataricus]
Post-translational modification: proteolytic modification (synthesized as an inactive proenzyme) [Saccharolobus solfataricus]; pyruvoyl group formation (the enzyme is synthesized as an inactive proenzyme. Formation of the active enzyme involves a self-maturation process in which the active site pyruvoyl group is generated from an internal serine residue (Ser82) via an autocatalytic post-translational modification. Two non-identical subunits are generated from the proenzyme in this reaction, and the pyruvate is formed at the N-terminus of the alpha chain, which is derived from the carboxyl end of the proenzyme) [Saccharolobus solfataricus]
Variants: modeling and activity of a chimeric arginine decarboxylase/S-adenosylmethionine decarboxylase proteins. A chimeric protein containing the beta subunit of arginine decarboxylase (SSO0536) and the alpha subunit of S-adenosylmethionine decarboxylase (SSO0585) has arginine decarboxylase activity and no S-adenosylmethionine decarboxylase activity, implicating residues responsible for substrate specificity in the beta subunit [Saccharolobus solfataricus]
Subunits: octamer (4 * 6123 + 4 * 11759, mass spectrometry, SDS-PAGE) [Saccharolobus solfataricus]
Molecular weight: 6123 Da (4 * 6123 + 4 * 11759, mass spectrometry, SDS-PAGE) [Saccharolobus solfataricus]; 11759 Da (4 * 6123 + 4 * 11759, mass spectrometry, SDS-PAGE) [Saccharolobus solfataricus]; 17940 Da (inactive proenzyme, mass spectrometry) [Saccharolobus solfataricus]; 80000 Da (His10-tagged enzyme, gel filtration) [Saccharolobus solfataricus]
pH optimum: 6 [Saccharolobus solfataricus]; 6.5 (assay at) [Saccharolobus solfataricus]
pH range: 4-6 (pH 4.0: about 65% of maximal activity, pH 6.0: optimum) [Saccharolobus solfataricus]
Temperature optimum: 70 °C (assay at) [Saccharolobus solfataricus]; 80 °C [Saccharolobus solfataricus]
Thermal stability: 90 °C (pH 6.0, 10 min, enzyme retains 80% of ist original activity) [Saccharolobus solfataricus]
Cloning: expression in Escherichia coli. The phylogeny of the crenarchaeal homologs suggests that the arginine decarboxylase gene evolves from a single duplication of an ancestral S-adenosylmethionine decarboxylase gene early in the crenarchaeota [Saccharolobus solfataricus]
Names used: ARGDC [Saccharolobus solfataricus]; protein SSO0536 [Saccharolobus solfataricus]

Wang, X.; Ying, W.; Dunlap, K.A.; Lin, G.; Satterfield, M.C.; Burghardt, R.C.; Wu, G.; Bazer, F.W. Arginine decarboxylase and agmatinase: an alternative pathway for de novo biosynthesis of polyamines for development of mammalian conceptuses (2014), Biol. Reprod., 90, 84.
Organisms: Ovis aries
Function: physiological function (increases in arginine decarboxylase/agmatinase mRNA levels and in the translation of agmatinase mRNA among conceptuses in ornithine decarboxylase 1 knockdown in conceptusses compensates for the loss of ODC1)
Source tissue: conceptus

Bliven, K.A.; Fisher, D.J.; Maurelli, A.T. Characterization of the activity and expression of arginine decarboxylase in human and animal Chlamydia pathogens (2012), FEMS Microbiol. Lett., 337, 140-146.
Organisms: Chlamydia caviae
Protein: aaxB (J9TAW8)
Function: physiological function (enzyme is able to restor acid shock survival in a transgenic Escherichia coli DeltaadiA mutant)
Post-translational modification: proteolytic modification (a unique band of about 20 kDa representing uncleaved proenzyme is detected at 20 hours post-infection in L2 cells, with very little cleaved protein appearing. Over the next 24 hours, this ratio slowly shifted, and by 44 hours post-infection, the majority of protein is in the cleaved, active state)
Names used: AaxB; ARGDC

Valenzuela, M.; Caceres, A.; Almarza, O.; Bravo, D.; Soto, S.; Cerda, O.; Toledo, H. Characterization of the arginine decarboxylase gene (ORF HP0422, speA) involved in acid tolerance in Helicobacter pylori (2014), Helicobacter, 19, 182-193.
Organisms: Helicobacter pylori, Helicobacter pylori ATCC 700392
Protein: HP_0422 (O25176) [Helicobacter pylori, Helicobacter pylori ATCC 700392]
Function: physiological function (Helicobacter pylori uses arginine in an acid response mechanism required for its growth in acid conditions) [Helicobacter pylori]
Expression: up-regulated (enzyme mRNA and protein expression are acutely induced by acid stress. Transcriptional factor Fur regulates the expression of the speA gene in the acid response) [Helicobacter pylori]
Names used: SpeA [Helicobacter pylori]

Wang, J.; Sun, P.P.; Chen, C.L.; Wang, Y.; Fu, X.Z.; Liu, J.H. An arginine decarboxylase gene PtADC from Poncirus trifoliata confers abiotic stress tolerance and promotes primary root growth in Arabidopsis (2011), J. Exp. Bot., 62, 2899-2914.
Organisms: Citrus trifoliata
Protein: ADC (F6KDF0)
Function: physiological function (overexpression in an Arabidopsis thaliana arginine decarboxylase mutant adc1-1 promotes putrescine synthesis in the transgenic line and the stomatal density is reverted to that in the wild type. The transgenic line shows enhanced resistance to high osmoticum, dehydration, long-term drought, and cold stress compared with the wild type and the mutant. The accumulation of reactive oxygen species in the transgenic line is appreciably decreased under the stresses. Plants of the transgenic line have longer roots than the wild type and the mutant under both normal and stressful conditions, consistent with larger cell number and length of the root meristematic zone)
Expression: up-regulated (transcript levels are up-regulated by low temperature and dehydration)

Docimo, T.; Reichelt, M.; Schneider, B.; Kai, M.; Kunert, G.; Gershenzon, J.; DAuria, J.C. The first step in the biosynthesis of cocaine in Erythroxylum coca: the characterization of arginine and ornithine decarboxylases (2012), Plant Mol. Biol., 78, 599-615.
Organisms: Erythroxylum coca
Protein: ADC (G4XUJ7)
Substrates and products: L-arginine -> agmatine + CO2
Source tissue: bud (transcript levels are highest in buds and rolled leaves and lower in other organs); leaf (transcript levels are highest in buds and rolled leaves and lower in other organs)
Subunits: x * 72821, calculated
Molecular weight: 72821 Da (x * 72821, calculated)
pH optimum: 8
Cloning: expression in Escherichia coli

Kim, N.H.; Kim, B.S.; Hwang, B.K. Pepper arginine decarboxylase is required for polyamine and gamma-aminobutyric acid signaling in cell death and defense response (2013), Plant Physiol., 162, 2067-2083.
Organisms: Capsicum annuum
Function: physiological function (Xanthomonas campestris pv vesicatoria effector AvrBsT induces a hypersensitive cell death in pepper. Arginine decarboxylase isoform ADC1 is an AvrBsT-interacting protein, which is early and strongly induced in incompatible interactions between pepper and Xanthomonas campestris. The ADC1-AvrBsT complex is localized to the cytoplasm. Transient coexpression of ADC1 with avrBsT in Nicotiana benthamiana leaves specifically enhance AvrBsT-triggered cell death, accompanied by an accumulation of polyamines, nitric oxide, and hydrogen peroxide bursts. ADC1 silencing in pepper leaves significantly compromises NO and H2O2 accumulation and cell death induction, leading to the enhanced avirulent Xcv growth during infection. The levels of salicylic acid, polyamines, and g-aminobutyric acid, and the expression of defense response genes during avirulent Xcv infection, are distinctly lower in ADC1-silenced plants than those in the empty vector control plants)

Peters, D.; Berger, J.; Langnaese, K.; Derst, C.; Madai, V.I.; Krauss, M.; Fischer, K.D.; Veh, R.W.; Laube, G. Arginase and arginine decarboxylase -where do the putative gate keepers of polyamine synthesis reside in rat brain? (2013), PLoS ONE, 8, e66735.
Organisms: Rattus norvegicus
Localisation: cytoplasm
Source tissue: brain (arginine decarboxylase and arginase are both constitutively and widely expressed in rat brain neurons); cerebral cortex (presence of both arginine decarboxylase and arginase in principal neurons and putative interneurons); hippocampus (presence of both arginine decarboxylase and arginase in principal neurons and putative interneurons)
Subunits: x * 39400, SDS-PAGE
Molecular weight: 39400 Da (x * 39400, SDS-PAGE)

Prunetti, L.; Graf, M.; Blaby, I.K.; Peil, L.; Makkay, A.M.; Starosta, A.L.; Papke, R.T.; Oshima, T., Wilson, D.N.; de Crécy-Lagard, V. Deciphering the translation initiation factor 5A modification pathway in halophilic Archaea (2016), Archaea, 2016, 7316725.
Organisms: Haloferax volcanii, Haloferax volcanii DSM 3757
Protein: pdaD (D4GTI7) [Haloferax volcanii, Haloferax volcanii DSM 3757]
Substrates and products: L-arginine -> agmatine + CO2 [Haloferax volcanii, Haloferax volcanii DSM 3757]
Function: physiological function (a gene deletion strain is auxotrophic for agmatine and requires 5 microM agmatine for full growth. Partial growth is observed at lower agmatine concentrations, but no growth is observed below 1 microM agmatine. Polyamines such as putrescine, spermidine, cadaverine, or ornithine do not rescue the growth defect) [Haloferax volcanii]
Names used: HVO_1958 [Haloferax volcanii]; PdaD [Haloferax volcanii]

Dalluge, J.J.; McCurtain, J.L.; Gilbertsen, A.J.; Kalstabakken, K.A.; Williams, B.J. Determination of agmatine using isotope dilution UPLC-tandem mass spectrometry application to the characterization of the arginine decarboxylase pathway in Pseudomonas aeruginosa (2015), Anal. Bioanal. Chem., 407, 5513-5519 .
Organisms: Pseudomonas aeruginosa, Pseudomonas aeruginosa UCBPP-PA14
Protein: A0A0H2ZHZ8 [Pseudomonas aeruginosa, Pseudomonas aeruginosa UCBPP-PA14]
Natural substrates and products: L-arginine -> agmatine + CO2 [Pseudomonas aeruginosa, Pseudomonas aeruginosa UCBPP-PA14]
Cofactors: pyridoxal 5'-phosphate [Pseudomonas aeruginosa]
Function: analysis of agatine content in clinical isolates PA002. PA004, PA005, PA006, and PA016, and PA14 wild-type strain, as well as the PA14 aguA-Gm, DELTAagu2ABCA' mutant strain, which lacks a functional agmatine deiminase [Pseudomonas aeruginosa]
Variants: the PA14 aguA-Gm, DELTAagu2ABCA' mutant cannot break down agmatine. Some clinical isolates of Pseudomonas aeruginosa also lack a functional agmatine deiminase [Pseudomonas aeruginosa]
Subunits: x * 70600, about, recombinant His6-tagged enzyme, sequence calculation [Pseudomonas aeruginosa]
pH optimum: 8.4 (assay at) [Pseudomonas aeruginosa]
Temperature optimum: 37 °C (assay at) [Pseudomonas aeruginosa]
Thermal stability: 80 °C (purified recombinant enzyme, pH 8.4, 10 min, inactivation) [Pseudomonas aeruginosa]
Cloning: gene speA, recombinant expression of His6-tagged enzyme in Escherichia coli strain SM10 [Pseudomonas aeruginosa]
Purification: recombinant His6-tagged enzyme from Escherichia coli strain SM10 by nickel affinity chromatography [Pseudomonas aeruginosa]
Names used: ADC [Pseudomonas aeruginosa]; SpeA [Pseudomonas aeruginosa]

Jantaro, S.; Kidron, H.; Chesnel, D.; Incharoensakdi, A.; Mulo, P.; Salminen, T.; Mäenpää, P. Structural modeling and environmental regulation of arginine decarboxylase in Synechocystis sp. PCC 6803 (2006), Arch. Microbiol., 184, 397-406 .
Organisms: Synechocystis sp. PCC 6803
Protein: speA2 (P72587), speA1 (P74576)
Natural substrates and products: L-arginine -> agmatine + CO2
Cofactors: pyridoxal 5'-phosphate (PLP, the PLP-binding domain is linked to the C-terminal domain by the N-terminus, structure modeling)
Function: metabolism (arginine decarboxylase (ADC) is the first enzyme in the alternative route to putrescine in the polyamine biosynthesis pathway, biosynthetic polyamine pathway, overview); residue Cys196 in ADC1 and ADC2 is highly conserved and involved in disulfide bonding. The putative disulfide bond in Synechocystis ADCs needs to be broken for catalytic activity. Synechocystis ADCs are posttranslationally regulated which might include the cleavage into two parts. In the model, the side chain of the arginine substrate can be bound by three aspartates, Asp521A, Asp548B, and Asp550B in ADC1; residue Cys196 in ADC1 and ADC2 is highly conserved and involved in disulfide bonding. The putative disulfide bond in Synechocystis ADCs, formed by a highly conserved cysteine residue, needs to be broken for catalytic activity. Synechocystis ADCs are posttranslationally regulated which might include the cleavage into two parts. In the model, the side chain of the arginine substrate can be bound by three aspartates. Asp548B and Asp550B are probably important for substrate binding in ADCs; physiological function (the enzyme specific activity or the steady-state accumulation of ADC transcripts are markedly changed by photo-heterotrophic growth mode, salt stress under normal growth light or high-light intensity and stresses due to high temperature or iron deficiency. There is no general relationship between steady-state transcript accumulation and enzyme activity under the conditions studied, since both parameters are not regulated in a similar manner. The enzymatic activity of Synechocystis ADCs is posttranslationally regulated)
Subunits: dimer (the enzyme dimer is stablized by the disulfide bridge involving Cys196)
Cloning: gene ADC1, sequence comparisons; gene ADC2, sequence comparisons
Names used: ADC; ADC 1; ADC 2; biosynthetic arginine decarboxylase 1 (UniProt); biosynthetic arginine decarboxylase 2 (UniProt); slr0662; slr1312; SpeA; speA1; speA2

Maruri-Lopez, I.; Jimenez-Bremont, J.F. Hetero- and homodimerization of Arabidopsis thaliana arginine decarboxylase AtADC1 and AtADC2 (2017), Biochem. Biophys. Res. Commun., 484, 508-513 .
Organisms: Arabidopsis thaliana
Protein: ADC2 (O23141), ADC1 (Q9SI64)
Natural substrates and products: L-arginine -> agmatine + CO2
Cofactors: pyridoxal 5'-phosphate
Function: isozymes AtADC1 and AtADC2 are able to form homodimers in the cytosol and chloroplast. The formation of AtADC1/AtADC2 heterodimers occurs with similar subcellular localization than homodimers. Both ADC proteins are located in the same cell compartments, and they are able to form protein interaction complexes with each other; physiological function (the arginine decarboxylase enzyme (ADC) carries out the production of agmatine from arginine, which is the precursor of the first polyamine known as putrescine. Subsequently, putrescine is turned into the higher polyamines, spermidine and spermine. In Arabidopsis thaliana polyamine production occurs only from arginine, and this step is initiated by two ADC paralogues, AtADC1 and AtADC2. Polyamine production is essential for Arabidopsis thaliana life cycle)
Localisation: chloroplast; cytosol; the Arabidopsis thaliana arginine decarboxylase enzymes exhibit a dual subcellular localization both in the cytosol and chloroplast. The isozymes AtADC1 and AtADC2 are able to form homodimers in the cytosol and chloroplast. The formation of AtADC1/AtADC2 heterodimers occurs with similar subcellular localization than homodimers. Both ADC proteins are located in the same cell compartments, and they are able to form protein interaction complexes with each other
Source tissue: epidermis (abaxial epidermis); leaf
Subunits: dimer (isozymes AtADC1 and AtADC2 are able to form homodimers in the cytosol and chloroplast. The formation of AtADC1/AtADC2 heterodimers occurs with similar subcellular localization than homodimers. Both ADC proteins are located in the same cell compartments, and they are able to form protein interaction complexes with each other)
Cloning: gene ADC1, recombinant heterologous expression of GFP-tagged isozyme ADC1 as homodimers in Nicotiana benthamiana using the Agrobacterium tumefaciens GV3101/pMP90 strain for transformation. The green fluorescence of GFP-AtADC1 fusion is slightly present in the cytosol and it colocalized with the red auto-fluorescence of chlorophyll channel in Nicotiana benthamiana leaf epidermal cells; gene ADC2, recombinant expression as GFP-tagged protein in Arabidopsis thaliana, recombinant heterologous expression in Nicotiana benthamiana in using the Agrobacterium tumefaciens GV3101/pMP90 strain for transformation, the GFP-AtADC2 fluorescence occurs in the cytosol, and it colocalizes with the red autofluorescence of chlorophyll of tobacco leaf epidermal cells
Names used: ADC1; ADC2; ATADC1; AtADC2; SPE1; SPE2